Relations between molecules in a Homo sapiens pathway from HumanCyc.
The pairs below are inferred automatically from reactions and complexes. Any citations are for those, not for the pair itself.

glycerone phosphate(2-) is consumed under control of GPD1 [PMID 3943520, 7772607, 11385633, 16460752, 19666841].
sn-glycerol 3-phosphate(2-) is used to produce glycerone phosphate(2-) [PMID 7772607, 7821823, 8163052, 8687421, 11385633, 17045662].
glycerone phosphate(2-) is used to produce sn-glycerol 3-phosphate(2-) [PMID 7772607, 11385633, 16460752, 17045662, 19666841].
GPD1 controls production of sn-glycerol 3-phosphate(2-) [PMID 3943520, 7772607, 11385633, 16460752, 19666841].

Genes (1): GPD1
Small molecules (2): glycerone phosphate(2-); sn-glycerol 3-phosphate(2-)

Pathway: glycerol-3-phosphate shuttle